# Ganglioside GM1(d20:1(4E))

SwissLipids class SLM:000758476.
Synonyms: alpha-Neu5Ac-(2->3)-[beta-D-Gal-(1->3)-beta-D-GalNAc-(1->4)]-beta-D-Gal-(1->4)-beta-D-Glc-(1<->1')-Cer(d20:1)(1-)
Parent class: Ganglioside GM1a
Formula: C58H99N3O31R
SMILES: O([C@@H]1[C@H](O[C@@H](OC[C@@H]([C@@H](/C=C/CCCCCCCCCCCCCCC)O)NC(*)=O)[C@@H]([C@H]1O)O)CO)[C@H]2[C@@H]([C@H]([C@H]([C@H](O2)CO)O[C@H]3[C@@H]([C@H]([C@H]([C@H](O3)CO)O)O[C@H]4[C@@H]([C@H]([C@H]([C@H](O4)CO)O)O)O)NC(C)=O)O[C@@]5(C[C@@H]([C@H]([C@@](O5)([C@@H]([C@@H](CO)O)O)[H])NC(C)=O)O)C(=O)[O-])O
ChEBI: CHEBI:90450
Lipid structures in the class: 85